Ortholog: glucuronate isomerase
KEGG ortholog K01812
Symbol: uxaC
EC: 5.3.1.12

## Reactions catalysed
- D-Glucuronate <=> D-Fructuronate (R01482)
- D-Galacturonate <=> D-Tagaturonate (R01983)

## Pathways
- Pentose and glucuronate interconversions (map00040)
- Metabolic pathways (map01100)
- Microbial metabolism in diverse environments (map01120)

## Modules
- Glucuronate degradation, glucuronate => pyruvate + glyceraldehyde-3P (M00061)
- Galacturonate degradation, bacteria, galacturonate => pyruvate + glyceraldehyde-3P (M00631)

## Functional classification
- Enzymes > 5. Isomerases > 5.3  Intramolecular oxidoreductases > 5.3.1  Interconverting aldoses and ketoses, and related compounds > 5.3.1.12  glucuronate isomerase

## Genes in model organisms
- Escherichia coli K-12 MG1655: uxaC
- Bacillus subtilis subsp. subtilis 168: uxaC

## Cross-references
- COG: COG1904
- GO: 0008880

## References
- Rodionova IA et al. Tagaturonate-fructuronate epimerase UxaE, a novel enzyme in the hexuronate catabolic network in Thermotoga maritima. Environ Microbiol 14:2920-34 (2012) doi:10.1111/j.1462-2920.2012.02856.x
